MNXR203167: reaction in the MetaNetX namespace

Reaction: acetyl-CoA + epi-neemfruitin B = 7-acetyl-epi-neemfruitin B + CoA
Mass and charge balanced.
Compounds:
- acetyl-CoA (MNXM1104266; chebi:57288), C23H34N7O17P3S, charge -4, SMILES CC(=O)SCCNC(=O)CCNC(=O)[C@H](O)C(C)(C)COP(=O)([O-])OP(=O)([O-])OC[C@H]1O[C@@H](N2C=NC3=C2N=CN=C3N)[C@H](O)[C@@H]1OP(=O)([O-])[O-]
- epi-neemfruitin B (MNXM1411696; chebi:231467), C32H46O6, charge 0, SMILES CC(=O)O[C@@H]1O[C@@H]([C@@H]2OC2(C)C)C[C@H]1[C@@H]1CC=C2[C@]3(C)[C@H](O)C[C@H]4C(C)(C)C(=O)C=C[C@]4(C)[C@H]3CC[C@]21C
- 7-acetyl-epi-neemfruitin B (MNXM1411697; chebi:231469), C34H48O7, charge 0, SMILES CC(=O)O[C@@H]1O[C@@H]([C@@H]2OC2(C)C)C[C@H]1[C@@H]1CC=C2[C@@]3(C)[C@H](CC[C@]21C)[C@@]1(C)C=CC(=O)C(C)(C)[C@@H]1C[C@H]3OC(C)=O
- CoA (MNXM727276; chebi:57287), C21H32N7O16P3S, charge -4, SMILES CC(C)(COP(=O)([O-])OP(=O)([O-])OC[C@H]1O[C@@H](N2C=NC3=C2N=CN=C3N)[C@H](O)[C@@H]1OP(=O)([O-])[O-])[C@@H](O)C(=O)NCCC(=O)NCCS

The same reaction in each source database:
- Rhea 80335: epi-neemfruitin B + acetyl-CoA = 7-acetyl-epi-neemfruitin B + CoA
